Organism: Pseudomonas aeruginosa PAO1
Source: PAMDB

## Proteins
Biosynthetic arginine decarboxylase (speA, PA4839); guanidinobutyrase agmatinase, agmatine ureohydrolase, AUH, proclavaminate amidino hydrolase, proclavaminic acid amidino hydrolase, PAH; 4-guanidinobutanoate amidinohydrolase (gbuA, PA1421); 3-guanidinopropionase proclavaminic acid amidino hydrolase, PAH; proclavaminate amidino hydrolase; AUH; agmatine ureohydrolase (gpuA, PA0288)

## Metabolites
Hydrogen ion; Water; Carbon dioxide; Urea; putrescine; agmatine; L-arginine

Pathway: L-arginine degradation III (arginine decarboxylase/agmatinase pathway) (PWY0-823)